Isopentenyl diphosphate biosynthesis via DXP pathway in Jannaschia sp. (strain CCS1)

Class: Isoprenoid biosynthesis

Sub-pathway: isopentenyl diphosphate from 1-deoxy-D-xylulose 5-phosphate
Step 1 of 6: 1-deoxy-D-xylulose 5-phosphate reductoisomerase, gene dxr (Jann_2455), UniProt Q28PJ0, EC 1.1.1.267
  1-deoxy-D-xylulose 5-phosphate + NADPH + H(+) => 2-C-methyl-D-erythritol 4-phosphate + NADP(+) [RHEA:13717]
  Cofactors: Mg(2+), Mn(2+)
  Function: Catalyzes the NADPH-dependent rearrangement and reduction of 1-deoxy-D-xylulose-5-phosphate (DXP) to 2-C-methyl-D-erythritol 4-phosphate (MEP).
  Evidence for the pathway: by sequence model
Step 2 of 6: Bifunctional enzyme IspD/IspF, gene ispDF (Jann_2235), UniProt Q28Q60, EC 2.7.7.60, 4.6.1.12
  2-C-methyl-D-erythritol 4-phosphate + CTP + H(+) = 4-CDP-2-C-methyl-D-erythritol + diphosphate [RHEA:13429]
  4-CDP-2-C-methyl-D-erythritol 2-phosphate = 2-C-methyl-D-erythritol 2,4-cyclic diphosphate + CMP [RHEA:23864]
  Cofactors: a divalent metal cation
  Evidence for the pathway: by sequence model
Step 3 of 6: 4-diphosphocytidyl-2-C-methyl-D-erythritol kinase, gene ispE (Jann_0486), UniProt Q28V59, EC 2.7.1.148
  4-CDP-2-C-methyl-D-erythritol + ATP = 4-CDP-2-C-methyl-D-erythritol 2-phosphate + ADP + H(+) [RHEA:18437]
  Function: Catalyzes the phosphorylation of the position 2 hydroxy group of 4-diphosphocytidyl-2C-methyl-D-erythritol.
  Evidence for the pathway: by sequence model
Step 4 of 6: Bifunctional enzyme IspD/IspF, gene ispDF (Jann_2235), UniProt Q28Q60, EC 2.7.7.60, 4.6.1.12
  2-C-methyl-D-erythritol 4-phosphate + CTP + H(+) = 4-CDP-2-C-methyl-D-erythritol + diphosphate [RHEA:13429]
  4-CDP-2-C-methyl-D-erythritol 2-phosphate = 2-C-methyl-D-erythritol 2,4-cyclic diphosphate + CMP [RHEA:23864]
  Cofactors: a divalent metal cation
  Function: Bifunctional enzyme that catalyzes the formation of 4-diphosphocytidyl-2-C-methyl-D-erythritol from CTP and 2-C-methyl-D-erythritol 4-phosphate (MEP) (IspD), and catalyzes the conversion of 4-diphosphocytidyl-2-C-methyl-D-erythritol 2-phosphate (CDP-ME2P) to 2-C-methyl-D-erythritol 2,4-cyclodiphosphate (ME-CPP) with a corresponding release of cytidine 5-monophosphate (CMP) (IspF).
  Evidence for the pathway: by sequence model
Step 5 of 6: 4-hydroxy-3-methylbut-2-en-1-yl diphosphate synthase (flavodoxin), gene ispG (Jann_1935), UniProt Q28R10, EC 1.17.7.3
  (2E)-4-hydroxy-3-methylbut-2-enyl diphosphate + oxidized [flavodoxin] + H2O + 2 H(+) = 2-C-methyl-D-erythritol 2,4-cyclic diphosphate + reduced [flavodoxin] [RHEA:43604]
  Cofactors: [4Fe-4S] cluster
  Function: Converts 2C-methyl-D-erythritol 2,4-cyclodiphosphate (ME-2,4cPP) into 1-hydroxy-2-methyl-2-(E)-butenyl 4-diphosphate.
  Evidence for the pathway: by sequence model
